Reaction: 2 (3S,4R)-Tetrahydrodaidzein (MNXM1132906) = (S)-Dihydrodaidzein (MNXM11374) + equol (MNXM737658) + H2O (WATER)
Mass and charge balanced.
Compounds:
- (3S,4R)-Tetrahydrodaidzein (MNXM1132906; keggC:C22558), C15H14O4, charge 0, SMILES OC1=CC=C([C@H]2COC3=C(C=CC(O)=C3)[C@@H]2O)C=C1
- (S)-Dihydrodaidzein (MNXM11374; keggC:C22557), C15H12O4, charge 0, SMILES O=C1C2=C(C=C(O)C=C2)OC[C@@H]1C1=CC=C(O)C=C1
- equol (MNXM737658; chebi:34741), C15H14O3, charge 0, SMILES OC1=CC=C([C@H]2COC3=CC(O)=CC=C3C2)C=C1
- H2O (WATER; mnx:WATER), H2O, charge 0, SMILES [H]O[H]

The same reaction in each source database:
- MetaCyc: 2 (3S,4R)-tetrahydrodaidzein => (S)-equol + (S)-dihydrodaidzein + H2O

Names: tetrahydrodaidzein dehydratase

Source identifiers: MetaCyc RXN-13102
MetaNetX MNXR191539
